Relations of Homo sapiens NLRP9 in Comparative Toxicogenomics Database, through Pathway Commons
Gene-to-gene relations here were derived automatically, often by joining two papers through a shared chemical. They need not mean that one gene acts on the other.

NLRP9 is affected by Aflatoxin B2 alpha [PMID 30157460]; CGP 52608 [PMID 28238834]; aristolochic acid A [PMID 33212167]; benzo[a]pyrene [PMID 27901495]; benzo[e]pyrene [PMID 30157460]; bisphenol A [PMID 31601247]; cadmium atom [PMID 33559965, 35301059]; folic acid [PMID 21867686]; methapyrilene [PMID 30157460].
NLRP9 is in a complex with RORA.